Data on one enzyme class from the literature (BRENDA) (part 2 of 2)
Reaction: ATP + Glycerone = ADP + glycerone phosphate
Natural substrates and products in Haloquadratum walsbyi: ATP + glycerone -> ADP + glycerone phosphate [Moller 2017]
Substrates and products in Haloquadratum walsbyi: ATP + glycerone -> ADP + glycerone phosphate (dihydroxyacetone) [Moller 2017]
Function in Haloquadratum walsbyi: evolution (analysis of the glycerol metabolism genes in metagenomes suggests that Halorubrum and Haloquadratum possess mostly dihydroxyacetone kinase genes while Salinibacter possesses mostly glycerol-3-phosphate dehydrogenase genes. Family abundance of genes dhaL and dhaK, phylogenetic analysis. Across gene family, taxonomic affiliations of the dihydroxyacetone kinase families are closest to each other, as well as those of the alcohol dehydrogenase (Fe-ADH) and glycerol kinase (FGGY) gene families. Haloquadratum associates with dihydroxyacetone kinase gene families in the SS19, SS33, and SS37 metagenomes. By using the power of CRISPR spacers to link viruses to their prokaryotic hosts, the virus-host interactions in geographically diverse salterns are explored. Metagenomic CRISPRs detected with two independent methods map haloviruses to saltern hosts) [Moller 2017]; biological plausibility of virus-host associations, overview. Map of virus-host interactions generated by aligning spacers detected with reference-guided methods in metagenomes SS13, SS19, SS33, SS37, IC21, and Cahuil/C34 [Moller 2017]
Variants in Haloquadratum walsbyi: by using the power of CRISPR spacers to link viruses to their prokaryotic hosts, the virus-host interactions in geographically diverse salterns are explored. Metagenomic CRISPRs detected with two independent methods map haloviruses to saltern hosts [Moller 2017]
Cloning in Haloquadratum walsbyi: genes dhaL and dhaK, DNA and amino acid sequence determination and analysis phylogenetic analysis [Moller 2017]
Natural substrates and products in Halorubrum lacusprofundi: ATP + glycerone -> ADP + glycerone phosphate [Moller 2017]
Substrates and products in Halorubrum lacusprofundi: ATP + glycerone -> ADP + glycerone phosphate (dihydroxyacetone) [Moller 2017]
Function in Halorubrum lacusprofundi: evolution (analysis of the glycerol metabolism genes in metagenomes suggests that Halorubrum and Haloquadratum possess mostly dihydroxyacetone kinase genes while Salinibacter possesses mostly glycerol-3-phosphate dehydrogenase genes. Family abundance of genes dhaL and dhaK, phylogenetic analysis. Across gene family, taxonomic affiliations of the dihydroxyacetone kinase families are closest to each other, as well as those of the alcohol dehydrogenase (Fe-ADH) and glycerol kinase (FGGY) gene families. Halorubrum associates with dihydroxyacetone kinase gene families in the IC21 and Cahuil metagenomes. By using the power of CRISPR spacers to link viruses to their prokaryotic hosts, the virus-host interactions in geographically diverse salterns are explored. Metagenomic CRISPRs detected with two independent methods map haloviruses to saltern hosts) [Moller 2017]; biological plausibility of virus-host associations, overview. Map of virus-host interactions generated by aligning spacers detected with reference-guided methods in metagenomes SS13, SS19, SS33, SS37, IC21, and Cahuil/C34 [Moller 2017]
Variants in Halorubrum lacusprofundi: by using the power of CRISPR spacers to link viruses to their prokaryotic hosts, the virus-host interactions in geographically diverse salterns are explored. Metagenomic CRISPRs detected with two independent methods map haloviruses to saltern hosts [Moller 2017]
Cloning in Halorubrum lacusprofundi: genes dhaL and dhaK, DNA and amino acid sequence determination and analysis phylogenetic analysis [Moller 2017]
Substrates and products in Homo sapiens: dihydroxyacetone + ATP -> dihydroxyacetone phosphate + ADP [Cabezas 2005]
Inhibitors (-) in Homo sapiens: FAD (inhibits the dihydroxyacetone kinase activity) [Cabezas 2005]
Source tissue in Homo sapiens: brain [Cabezas 2005]
Subunits in Homo sapiens: x * 59400, SDS-PAGE [Cabezas 2005]
Molecular weight in Homo sapiens: 59400 Da (x * 59400, SDS-PAGE) [Cabezas 2005]
Cloning in Homo sapiens: expression in BL21 cells [Cabezas 2005]
Substrates and products in Rattus norvegicus: ATP + acetol -> ADP + acetol phosphate (i.e. 1-hydroxy-2-propanone) [Sellinger 1957]; dihydroxyacetone + ATP -> dihydroxyacetone phosphate + ADP [Cabezas 2005]
Inhibitors (-) in Rattus norvegicus: FAD (inhibits the dihydroxyacetone kinase activity) [Cabezas 2005]
Source tissue in Rattus norvegicus: liver [Sellinger 1957, Cabezas 2005]
Storage in Rattus norvegicus: -20°C, 40% glycerol, at least 1 month, no loss of activity [Sellinger 1957]
Substrates and products in Listeria innocua / Listeria monocytogenes: ATP + glycerone -> ADP + glycerone phosphate [Monniot 2012]
Expression in Listeria innocua / Listeria monocytogenes: up-regulated (inactivation of the gene lin0370 causes 20fold-elevated expression level of the dhaK-2 gene) [Monniot 2012]
Cloning in Listeria innocua / Listeria monocytogenes: expressed in Escherichia coli NM522 cells [Monniot 2012]
Natural substrates and products in [Candida] boidinii KD1: ATP + dihydroxyacetone -> ADP + dihydroxyacetone phosphate (second step in assimilation of formaldehyde via the xylulose monophosphate, i.e. dihydroxyacetone cycle during growth of yeast on methanol) [Bystrykh 1990]
Substrates and products in [Candida] boidinii KD1: ATP + dihydroxyacetone => ADP + dihydroxyacetone phosphate [Bystrykh 1990]; CTP + dihydroxyacetone -> CDP + dihydroxyacetone phosphate (25% of activity with ATP) [Bystrykh 1990]; GTP + dihydroxyacetone -> GDP + dihydroxyacetone phosphate (25% of activity with ATP) [Bystrykh 1990]; ITP + dihydroxyacetone -> IDP + dihydroxyacetone phosphate (25% of activity with ATP) [Bystrykh 1990]
Substrates and products in Enterococcus faecalis: ATP + glycerone => ADP + glycerone phosphate [Sauvageot 2012]
Cloning in Enterococcus faecalis: expressed in Escherichia coli M15pREP4 cells [Sauvageot 2012]
Purification in Enterococcus faecalis: Ni-NTA affinity column chromatography, gel filtration [Sauvageot 2012]
Substrates and products in Dunaliella salina: ATP + dihydroxyacetone -> ADP + dihydroxyacetone phosphate [Chen 2012]
Expression in Dunaliella salina: up-regulated (the enzyme has nearly no activity changes under continuous cultivation from 0.5 to 3.0 M NaCl but the activity increases significantly with further increased salinities and achieves the maximum under 4.5 M NaCl) [Chen 2012]
Natural substrates and products in Citrobacter freundii CECT 4626: ATP + dihydroxyacetone -> ADP + dihydroxyacetone phosphate [Sanchez-Moreno 2015]
Substrates and products in Citrobacter freundii CECT 4626: ATP + dihydroxyacetone -> ADP + dihydroxyacetone phosphate [Iturrate 2010]; the enzyme does not show activity with GTP, CTP, TTP and UTP, inorganic triphosphate, and polyphosphate [Sanchez-Moreno 2015]
Natural substrates and products in Pelargonium sp.: ATP + dihydroxyacetone -> ADP + dihydroxyacetone phosphate [Tan 2016]
Source tissue in Pelargonium sp.: leaf [Tan 2016]
Natural substrates and products in Clostridium pasteurianum: ATP + glycerone -> ADP + glycerone phosphate [Agu 2019]
Variants in Clostridium pasteurianum: constitutive co-overexpression of gene gldA1 or dhaD1, encoding a glycerol dehydrogenase (Gldh), and gene dhaK, encoding dihydroxyacetone kinase, as a fused protein results in a significant payoff in cell growth and acetone-butanol-ethanol (ABE) production compared to expression of one Gldh. Overexpression of [(dhaD1 + gldA1) dhaK] improves butanol and ABE production by 70% and 50%, respectively, in the presence of 5 and 6 g/l furfural relative to the plasmid control. Constitutive overexpression of two Gldh [dhaD1 + gldA1] as a fused protein increases glycerol utilization by 43% relative to the plasmid control, thus, representing about 14% increase in glycerol consumption relative to overexpression of GldA1 or DhaD1 alone. With [(dhaD1 + gldA1) dhaK], 28.6% increase in glycerol utilization is observed (compared to 43% by dhaD1 + gldA1), relative to the plasmid control. Inability of recombinant Clostridium beijerinckii to metabolize glycerol as a sole substrate. Method development and evaluation, overview [Agu 2019]
Cloning in Clostridium pasteurianum: gene dhaK, recombinant expression in Clostridium beijerinckii, coexpression with gene gldA1, encoding a glycerol dehydrogenase (Gldh) from Clostridium pasteurianum [Agu 2019]
Substrates and products in Anaerobium acetethylicum: enzyme is confirmed by total proteome analysis of glycerol-grown cells [Patil 2017]
Function in Anaerobium acetethylicum: metabolism (anaerobic fermentative metabolism of glycerol. Proteome analysis as well as enzyme assays performed in cell-free extracts demonstrate that glycerol is degraded via glyceraldehyde-3-phosphate, which is further metabolized through the lower part of glycolysis leading to formation of mainly ethanol and hydrogen) [Patil 2017]
Application in Anaerobium acetethylicum: biofuel production (proteome analysis as well as enzyme assays performed in cell-free extracts demonstrates that glycerol is degraded via glyceraldehyde-3-phosphate, which is further metabolized through the lower part of glycolysis leading to formation of mainly ethanol and hydrogen. Fermentation of glycerol to ethanol and hydrogen by this bacterium represents a remarkable option to add value to the biodiesel industries by utilization of surplus glycerol) [Patil 2017]
Natural substrates and products in Clostridium butyricum / Clostridium butyricum VPI 3266: the enzyme is involved in the pathway for glycerol oxidation [Gonzalez-Pajuelo 2006]
Substrates and products in Clostridium butyricum / Clostridium butyricum VPI 3266: ATP + dihydroxyacetone -> ADP + dihydroxyacetone phosphate [Gonzalez-Pajuelo 2006]
Natural substrates and products in Shimwellia blattae ATCC33430: ATP + glycerone -> ADP + glycerone phosphate [Matsubara 2016]
Substrates and products in Shimwellia blattae ATCC33430: ATP + glycerone -> ADP + glycerone phosphate (dihydroxyacetone) [Matsubara 2016]
Natural substrates and products in Haloquadratum walsbyi C23 / Haloquadratum walsbyi DSM 16854 / Haloquadratum walsbyi JCM 12705: ATP + glycerone -> ADP + glycerone phosphate [Moller 2017]
Substrates and products in Haloquadratum walsbyi C23 / Haloquadratum walsbyi DSM 16854 / Haloquadratum walsbyi JCM 12705: ATP + glycerone -> ADP + glycerone phosphate (dihydroxyacetone) [Moller 2017]
Natural substrates and products in Halorubrum lacusprofundi ATCC 49239: ATP + glycerone -> ADP + glycerone phosphate [Moller 2017]
Substrates and products in Halorubrum lacusprofundi ATCC 49239: ATP + glycerone -> ADP + glycerone phosphate (dihydroxyacetone) [Moller 2017]
Substrates and products in Ogataea angusta / Ogataea angusta CBS 4732: ATP + dihydroxyacetone -> ADP + dihydroxyacetone phosphate [Hofmann 1990]
Substrates and products in Komagataella pastoris GS115: ATP + glycerone -> ADP + glycerone phosphate [Xiao 2012]
Substrates and products in Listeria innocua CLIP 11262: ATP + glycerone -> ADP + glycerone phosphate [Monniot 2012]
Substrates and products in Enterococcus faecalis JH2-2: ATP + glycerone => ADP + glycerone phosphate [Sauvageot 2012]
Natural substrates and products in Clostridium pasteurianum ATCC 6013 / Clostridium pasteurianum DSM 525: ATP + glycerone -> ADP + glycerone phosphate [Agu 2019]

Enzyme: EC 2.7.1.29: glycerone kinase.
Protein in Haloquadratum walsbyi: G0LLJ3, G0LLJ4 (dihydroxyacetone kinase subunits DhaK and DhaL) [Moller 2017]
Names used in Haloquadratum walsbyi: DhaK [Moller 2017]; DhaL [Moller 2017]; dihydroxyacetone kinase [Moller 2017]
Protein in Halorubrum lacusprofundi: Hlac_1458 (B9LNV8), Hlac_1459 (B9LNV9) (dihydroxyacetone kinase subunits DhaK and DhaL) [Moller 2017]
Names used in Halorubrum lacusprofundi: DhaK [Moller 2017]; DhaL [Moller 2017]; dihydroxyacetone kinase [Moller 2017]
Protein in Homo sapiens: TKFC (Q3LXA3) [Cabezas 2005]
Names used in Homo sapiens: FMN cyclase/dha kinase (bifunctional enzyme) [Cabezas 2005]
Protein in Rattus norvegicus: studied in [Sellinger 1957, Cabezas 2005]
Names used in Rattus norvegicus: FMN cyclase/dha kinase (bifunctional enzyme) [Cabezas 2005]
Protein in Listeria innocua / Listeria monocytogenes: studied in [Monniot 2012]
Names used in Listeria innocua / Listeria monocytogenes: DHA kinase [Monniot 2012]; DhaK-2 [Monniot 2012]; dihydroxyacetone kinase [Monniot 2012]
Protein in [Candida] boidinii KD1: studied in [Bystrykh 1990]
Protein in Enterococcus faecalis: studied in [Sauvageot 2012]
Names used in Enterococcus faecalis: DhaK [Sauvageot 2012]; dihydroxyacetone kinase [Sauvageot 2012]
Protein in Dunaliella salina: studied in [Chen 2012]
Names used in Dunaliella salina: DHA kinase [Chen 2012]; DhaK [Chen 2012]; dihydroxyacetone kinase [Chen 2012]
Protein in Citrobacter freundii CECT 4626: studied in [Iturrate 2010]; dhaK (Q1KLC3) [Sanchez-Moreno 2015]
Protein in Pelargonium sp.: studied in [Tan 2016]
Names used in Pelargonium sp.: dAK [Tan 2016]; dihydroxyacetone kinase [Tan 2016]
Protein in Clostridium pasteurianum: dhaK (A0A0H3J0E7) [Agu 2019]
Names used in Clostridium pasteurianum: DhaK [Agu 2019]
Protein in Klebsiella pneumoniae: A0A023T745 [Wei 2014]
Names used in Klebsiella pneumoniae: DhaK [Wei 2014]; DhaKI (isoform) [Wei 2014]; dihydroxyacetone kinase I [Wei 2014]
Protein in Anaerobium acetethylicum: A0A1D3TV19 [Patil 2017]
Protein in Clostridium butyricum / Clostridium butyricum VPI 3266: VPI 3266 [Gonzalez-Pajuelo 2006]
Protein in Shimwellia blattae ATCC33430: A0A143T1M7 [Matsubara 2016]
Protein in Haloquadratum walsbyi C23 / Haloquadratum walsbyi DSM 16854 / Haloquadratum walsbyi JCM 12705: G0LLJ3, G0LLJ4 (dihydroxyacetone kinase subunits DhaK and DhaL) [Moller 2017]
Protein in Halorubrum lacusprofundi ATCC 49239: Hlac_1458 (B9LNV8), Hlac_1459 (B9LNV9) (dihydroxyacetone kinase subunits DhaK and DhaL) [Moller 2017]
Protein in Ogataea angusta / Ogataea angusta CBS 4732: studied in [Hofmann 1990]
Protein in Komagataella pastoris GS115: studied in [Xiao 2012]
Protein in Listeria innocua CLIP 11262: studied in [Monniot 2012]
Protein in Enterococcus faecalis JH2-2: studied in [Sauvageot 2012]
Protein in Clostridium pasteurianum ATCC 6013 / Clostridium pasteurianum DSM 525: dhaK (A0A0H3J0E7) [Agu 2019]
Protein in no activity in Clostridium acetobutylicum / no activity in Clostridium acetobutylicum DG1(pSPD5): DG1(pSPD5) [Gonzalez-Pajuelo 2006]
Protein in Klebsiella pneumoniae CGMCC 1.6366: A0A023T745 [Wei 2014]

References:
[Sellinger 1957] Sellinger, O.Z.; Miller, O.N. Phosphorylation of acetol by homogenates of rat liver (1957), Fed. Proc., 16, 245-246.
[Bystrykh 1990] Bystrykh, L.V.; de Koning, W.; Harder, W. Triokinase from Candida boidinii KD1 (1990), Methods Enzymol., 188, 445-451.
[Hofmann 1990] Hofmann, K.H.; Babel, W. Glycerone kinase from Candida methylica (1990), Methods Enzymol., 188, 451-455.
[Cabezas 2005] Cabezas, A.; Costas, M.J.; Pinto, R.M.; Couto, A.; Cameselle, J.C. Identification of human and rat FAD-AMP lyase (cyclic FMN forming) as ATP-dependent dihydroxyacetone kinases (2005), Biochem. Biophys. Res. Commun., 338, 1682-1689.
[Gonzalez-Pajuelo 2006] Gonzalez-Pajuelo, M.; Meynial-Salles, I.; Mendes, F.; Soucaille, P.; Vasconcelos, I. Microbial conversion of glycerol to 1,3-propanediol: physiological comparison of a natural producer, Clostridium butyricum VPI 3266, and an engineered strain, Clostridium acetobutylicum DG1(pSPD5) (2006), Appl. Environ. Microbiol., 72, 96-101.
[Iturrate 2010] Iturrate, L.; Sanchez-Moreno, I.; Oroz-Guinea, I.; Perez-Gil, J.; Garcia-Junceda, E. Preparation and characterization of a bifunctional aldolase/kinase enzyme: a more efficient biocatalyst for C-C bond formation (2010), Chemistry, 16, 4018-4030.
[Xiao 2012] Xiao, S.; Sun, Z.; Wang, S.; Zhang, J.; Li, K.; Chen, L. Overexpressions of dihydroxyacetone synthase and dihydroxyacetone kinase in chloroplasts install a novel photosynthetic HCHO-assimilation pathway in transgenic tobacco using modified Gateway entry vectors (2012), Acta Physiol. Plant., 34, 1975-1985.
[Monniot 2012] Monniot, C.; Zebre, A.C.; Ake, F.M.; Deutscher, J.; Milohanic, E. Novel listerial glycerol dehydrogenase- and phosphoenolpyruvate-dependent dihydroxyacetone kinase system connected to the pentose phosphate pathway (2012), J. Bacteriol., 194, 4972-4982.
[Sauvageot 2012] Sauvageot, N.; Ladjouzi, R.; Benachour, A.; Rince, A.; Deutscher, J.; Hartke, A. Aerobic glycerol dissimilation via the Enterococcus faecalis DhaK pathway depends on NADH oxidase and a phosphotransfer reaction from PEP to DhaK via EIIADha (2012), Microbiology, 158, 2661-2666.
[Chen 2012] Chen, H.; Lu, Y.; Jiang, J.G. Comparative analysis on the key enzymes of the glycerol cycle metabolic pathway in Dunaliella salina under osmotic stresses (2012), PLoS ONE, 7, e37578.
[Tan 2016] Tan, H.; Xiao, S.; Han, S.; Xuan, X.; Sun, Z.; Li, K.; Chen, L. The function of an installed photosynthetic formaldehyde-assimilation pathway containing dihydroxyacetone synthase and dihydroxyacetone kinase enhanced formaldehyde removal from solution in transgenic geranium leaves (2016), Int. Biodeter. Biodegrad., 106, 127-132.
[Sanchez-Moreno 2015] Sanchez-Moreno, I.; Bordes, I.; Castillo, R.; Ruiz-Pernia, J.J.; Moliner, V.; Garcia-Junceda, E. Tuning the phosphoryl donor specificity of dihydroxyacetone kinase from ATP to inorganic polyphosphate. An insight from computational studies (2015), Int. J. Mol. Sci., 16, 27835-27849.
[Wei 2014] Wei, D.; Wang, M.; Jiang, B.; Shi, J.; Hao, J. Role of dihydroxyacetone kinases I and II in the dha regulon of Klebsiella pneumoniae (2014), J. Biotechnol., 177, 13-19.
[Patil 2017] Patil, Y.; Junghare, M.; Müller, N. Fermentation of glycerol by Anaerobium acetethylicum and its potential use in biofuel production (2017), Microb. Biotechnol., 10, 203-217 .
[Agu 2019] Agu, C.; Ujor, V.; Ezeji, T. Metabolic engineering of Clostridium beijerinckii to improve glycerol metabolism and furfural tolerance (2019), Biotechnol. Biofuels, 12, 50 .
[Matsubara 2016] Matsubara, M.; Urano, N.; Yamada, S.; Narutaki, A.; Fujii, M.; Kataoka, M. Fermentative production of 1-propanol from D-glucose, L-rhamnose and glycerol using recombinant Escherichia coli (2016), J. Biosci. Bioeng., 122, 421-426 .
[Moller 2017] Moller, A.G.; Liang, C. Determining virus-host interactions and glycerol metabolism profiles in geographically diverse solar salterns with metagenomics (2017), PeerJ, 5, e2844 .